Organism: Escherichia coli K-12 MG1655
Location: Cell outer membrane
General function: Involved in receptor activity
Specific function: Required for the uptake of Fe(3+) via coprogen, ferrioxamine B, and rhodotorulic acid

Metabolites
Ferric coprogen; Hydrogen ion

Gene Ontology
Component: cell part; membrane
Function: binding; cation binding; cation transmembrane transporter activity; di-, tri-valent inorganic cation transmembrane transporter activity; inorganic cation transmembrane transporter activity; ion binding; ion transmembrane transporter activity; iron ion binding; iron ion transmembrane transporter activity; metal ion binding; molecular transducer activity; receptor activity; siderophore-iron transmembrane transporter activity; signal transducer activity; substrate-specific transmembrane transporter activity; transition metal ion binding; transmembrane transporter activity; transporter activity
Process: establishment of localization; siderophore transport; transport

References
PMID 9278503, PMID 16738553, PMID 8905232, PMID 3032906, PMID 2162465

Protein: FhuE receptor (fhuE, b1102, UniProt P16869); also called Outer-membrane receptor for Fe(III)-coprogen, Fe(III)-ferrioxamine B and Fe(III)-rhodotrulic acid